MNXR115297: micrococcal nuclease

Reaction: a nucleoside 3'-monophosphate + a 3' phosphooligonucleotide RNA = a generic polynucleotide substrate + H2O
Not balanced or not checked.
Compounds:
- a nucleoside 3'-monophosphate (MNXM147996; metacycM:3-Prime-Nucleoside-Monophosphates), C5H7O6P*2, charge -2, SMILES [*][C@@H]1[C@H](OP(=O)([O-])[O-])[C@@H](CO)O[C@H]1[*]
- a 3' phosphooligonucleotide RNA (MNXM734591; metacycM:3-phosphooligonucleotides), C5H6O9P2*3, charge -3, SMILES [*]OP(=O)([O-])OC[C@H]1O[C@@H]([*])[C@H]([*])[C@@H]1OP(=O)([O-])[O-]
- a generic polynucleotide substrate (MNXM95609; metacycM:Polynucleotide-Holder)
- H2O (WATER; mnx:WATER), H2O, charge 0, SMILES [H]O[H]
EC numbers: 3.1.31.1 (micrococcal nuclease)

The same reaction in each source database:
- MetaCyc 3.1.31.1-RXN: a generic polynucleotide substrate + H2O => a 3' phosphooligonucleotide RNA + a nucleoside 3'-monophosphate
